# coproporphyrinogen III oxidase (Coproporphyrinogen-III oxidase, aerobic, hemF, UniProt P36553)

Organism: Escherichia coli K-12
Cofactors: Manganese
EC: 1.3.3.3
Copies in the complex: 2

## Reactions catalysed
Coproporphyrinogen III + 2 Hydrogen Ion + Oxygen => 2 Water + 2 Carbon dioxide + Protoporphyrinogen IX

## Function
Involved in coproporphyrinogen oxidase activity. Key enzyme in heme biosynthesis. Catalyzes the oxidative decarboxylation of propionic acid side chains of rings A and B of coproporphyrinogen III.